a medium-chain (2E)-2-methyl-2-enoyl-CoA (cpd45214) in ModelSEED biochemistry

formula C28H41N7O17P3RS, charge -4; SMILES *CCC/C=C(\C)C(=O)SCCNC(=O)CCNC(=O)[C@H](O)C(C)(C)COP(=O)([O-])OP(=O)([O-])OC[C@H]1O[C@@H](n2cnc3c(N)ncnc32)[C@H](O)[C@@H]1OP(=O)([O-])[O-]

MetaCyc Medium-Chain-2-Methyl-2E-enoyl-CoA

Formed in:
- ETF-Oxidized + a medium-chain 2-methyl fatty acyl-CoA <=> ETF-Reduced + a medium-chain (2E)-2-methyl-2-enoyl-CoA (rxn58757)
- a medium-chain (3S)-3-hydroxy-2-methylacyl-CoA <=> H2O + a medium-chain (2E)-2-methyl-2-enoyl-CoA (rxn60448)